ANKFY1: innate immunity interactions
Curated in InnateDB. Organism: Homo sapiens.

EZH2 interacts with ANKFY1 (physical association). anti bait coimmunoprecipitation, epithelial cell, prostate gland, PMID 24457600; affinity chromatography technology, PMID 24457600